Glycine biosynthesis in Escherichia coli O127:H6 (strain E2348/69 / EPEC)

Class: Amino-acid biosynthesis

Sub-pathway: glycine from L-serine
Step 1 of 1: Serine hydroxymethyltransferase, gene glyA (E2348C_2828), UniProt B7UGZ1, EC 2.1.2.1
  (6R)-5,10-methylene-5,6,7,8-tetrahydrofolate + glycine + H2O = (6S)-5,6,7,8-tetrahydrofolate + L-serine [RHEA:15481]
  Cofactors: pyridoxal 5'-phosphate
  Location: Cytoplasm
  Function: Catalyzes the reversible interconversion of serine and glycine with tetrahydrofolate (THF) serving as the one-carbon carrier. This reaction serves as the major source of one-carbon groups required for the biosynthesis of purines, thymidylate, methionine, and other important biomolecules. Also exhibits THF-independent aldolase activity toward beta-hydroxyamino acids, producing glycine and aldehydes, via a retro-aldol mechanism.
  Evidence for the pathway: by sequence model
